EC 3.4.22.28: picornain 3C

Reaction catalysed:
- Selective cleavage of Gln-|-Gly bond in the poliovirus polyprotein. In other picornavirus reactions Glu may be substituted for Gln, and Ser or Thr for Gly
Other names: foot-and-mouth protease 3C; picornavirus endopeptidase 3C; poliovirus protease 3C; rhinovirus protease 3C
Comments:
- From entero-, rhino-, aphto- and cardioviruses.
- Larger than the homologous virus picornain 2A.
- Belongs to peptidase family C3.
Class: Hydrolases (EC 3.-.-.-) > Acting on peptide bonds (peptidases) (EC 3.4.-.-) > Cysteine endopeptidases (EC 3.4.22.-)
Cofactors recorded on its proteins: Mg(2+) (49)

Swiss-Prot proteins (90 in 90 organisms):
- Aichi virus (strain Human/A846/88/1989) (AiV) (Aichi virus (strain A846/88)): O91464
- Avian encephalomyelitis virus (strain Calnek vaccine) (AEV): Q9YLS4
- Avian encephalomyelitis virus (strain L2Z) (AEV): Q6WQ42
- Avian encephalomyelitis virus (strain Van Reokel) (AEV): Q6R325
- Bovine enterovirus (strain VG-5-27) (BEV): P12915
- Cosavirus A (isolate Human/Pakistan/0553/-) (HCoSV-A): B8XTP8
- Coxsackievirus A16 (strain G-10): Q65900
- Coxsackievirus A16 (strain Tainan/5079/98): Q9QF31
- Coxsackievirus A21 (strain Coe): P22055
- Coxsackievirus A24 (strain EH24/70): P36290
- Coxsackievirus A9 (strain Griggs): P21404
- Coxsackievirus B1 (strain Japan): P08291
- Coxsackievirus B2 (strain Ohio-1): Q9YLG5
- Coxsackievirus B3 (strain Nancy): P03313
- Coxsackievirus B3 (strain Woodruff): Q66282
- Coxsackievirus B4 (strain E2) (CVB4): Q86887
- Coxsackievirus B4 (strain JVB / Benschoten / New York/51): P08292
- Coxsackievirus B5 (strain Peterborough / 1954/UK/85): Q03053
- Coxsackievirus B6 (strain Schmitt): Q9QL88
- Echo 9 virus (EV-9) (Coxsackievirus A23): P08490
- Echovirus 1 (strain Human/Egypt/Farouk/1951) (E-1): O91734
- Echovirus 11 (strain Gregory): P29813
- Echovirus 12 (strain Travis): Q66575
- Echovirus 30 (strain Bastianni): Q9WN78
- Echovirus 5 (strain Noyce): Q9YLJ1
- Echovirus 6 (strain Charles): Q66474
- Echovirus 9 (strain Barty): Q66577
- Echovirus 9 (strain Hill): Q66849
- Encephalomyocarditis virus: P03304
- Encephalomyocarditis virus (strain Rueckert) (EMCV): Q66765
- Encephalomyocarditis virus (strain emc-b nondiabetogenic): P17593
- Encephalomyocarditis virus (strain emc-d diabetogenic): P17594
- Foot-and-mouth disease virus (isolate -/Azerbaijan/A22-550/1965 serotype A) (FMDV): P49303
- Foot-and-mouth disease virus (isolate -/Brazil/C3Indaial/1971 serotype C) (FMDV): P03310
- Foot-and-mouth disease virus (isolate -/Germany/A5Westerwald/1951 serotype A) (FMDV): P03307
- Foot-and-mouth disease virus (isolate -/Germany/C1Oberbayen/1960 serotype C) (FMDV): P15072
- Foot-and-mouth disease virus (isolate -/Spain/S8c1SantaPau/1970 serotype C) (FMDV): P03311
- Foot-and-mouth disease virus (isolate Bovine/Brazil/A24Cruzeiro/1955 serotype A) (FMDV): P03309
- Foot-and-mouth disease virus (isolate Bovine/United Kingdom/A12Valle119/1932 serotype A) (FMDV): P03308
- Foot-and-mouth disease virus (isolate Swine/Taiwan/OTai/1997 serotype O) (FMDV): Q6PMV1
- Foot-and-mouth disease virus (strain A10/Holland/1961 serotype A) (FMDV): P03306
- Foot-and-mouth disease virus serotype Asia-1 (FMDV): A2I7M2
- Foot-and-mouth disease virus serotype O (FMDV): P03305
- Foot-and-mouth disease virus serotype SAT-2 (FMDV): Q9Q2N9
- Human enterovirus 70 (strain J670/71) (EV70) (EV-70): P32537
- Human enterovirus 71 (EV71) (EV-71): B9VUU3
- Human enterovirus 71 (strain 7423/MS/87) (EV71) (EV-71): Q66479
- Human enterovirus 71 (strain USA/BrCr/1970) (EV71) (EV-71): Q66478
- Human enterovirus D68 (EV68) (EV-68): Q68T42
- Human hepatitis A virus genotype IA (isolate GBM) (HHAV) (Human hepatitis A virus (isolate Human/Germany/GBM/1976)): Q67825
- Human hepatitis A virus genotype IA (isolate H2) (HHAV) (Human hepatitis A virus (isolate Human/China/H2/1982)): A3FMB2
- Human hepatitis A virus genotype IA (isolate HAS-15) (HHAV) (Human hepatitis A virus (isolate Human/Arizona/HAS-15/1979)): Q05794
- Human hepatitis A virus genotype IA (isolate LA) (HHAV) (Human hepatitis A virus (isolate Human/Northern California/LA/1974)): P06441
- Human hepatitis A virus genotype IB (isolate HM175) (HHAV) (Human hepatitis A virus (isolate Human/Australia/HM175/1976)): P08617
- Human hepatitis A virus genotype IB (isolate MBB) (HHAV) (Human hepatitis A virus (isolate Human/Northern Africa/MBB/1978)): P13901
- Human hepatitis A virus genotype IIA (isolate CF-53) (HHAV) (Human hepatitis A virus (isolate Human/France/CF-53/1979)): Q5Y944
- Human hepatitis A virus genotype IIB (isolate SLF88) (HHAV) (Human hepatitis A virus (isolate Human/Sierra Leone/SLF88/1988)): Q8V0N6
- Human hepatitis A virus genotype IIIA (isolate NOR-21) (HHAV) (Human hepatitis A virus (isolate Human/Norway/NOR-21/1998)): Q9DWR1
- Human hepatitis A virus genotype IIIB (isolate HAJ85-1) (HHAV) (Human hepatitis A virus (isolate Human/Japan/HAJ85-1/1985)): A5LGW7
- Human klassevirus 1 (HKV-1): C6KEF6
- Human parechovirus 1 (strain Harris) (HPeV-1) (Echovirus 22): Q66578
- Human parechovirus 2 (strain Williamson) (HPeV-2) (Echovirus 23): O73556
- Human parechovirus 5 (strain CT86-6760) (HPeV-5) (Echovirus 23): Q9YID8
- Human rhinovirus 14 (HRV-14): P03303
- Human rhinovirus 16 (HRV-16): Q82122
- Human rhinovirus 1A (HRV-1A): P23008
- Human rhinovirus 1B (HRV-1B): P12916
- Human rhinovirus 2 (HRV-2): P04936
- Human rhinovirus 3 (HRV-3): Q82081
- Human rhinovirus A serotype 89 (strain 41467-Gallo) (HRV-89): P07210
- Human rhinovirus C (strain C15) (HRV-C15): E5D8F2
- Ljunganvirus 1 (LV) (Ljungan virus 1): Q8JV21
- Mengo encephalomyocarditis virus: P12296
- Poliovirus type 1 (strain Mahoney): P03300
- Poliovirus type 1 (strain Sabin): P03301
- Poliovirus type 2 (strain Lansing): P06210
- Poliovirus type 2 (strain W-2): P23069
- Poliovirus type 3 (strain 23127): P06209
- Poliovirus type 3 (strains P3/Leon/37 and P3/Leon 12A[1]B): P03302
- Porcine enterovirus 9 (strain UKG/410/73): O41174
- Porcine sapelovirus (strain V13) (PSV) (Porcine enterovirus 8): Q8JJT0
- Saffold virus (SafV) (Human TMEV-like virus-Saffold): C0MHL9
- Salivirus A (isolate Human/Nigeria/NG-J1/2007) (SV-A): C5MSH2
- Seneca Valley virus (isolate -/United States/SSV-001/2002) (SVV): Q155Z9
- Simian hepatitis A virus genotype V (isolate AGM-27) (SHAV) (Simian hepatitis A virus (isolate Cercopithecus/Kenya/AGM-27/1985)): P14553
- Swine vesicular disease virus (strain H/3 '76) (SVDV): P16604
- Swine vesicular disease virus (strain UKG/27/72) (SVDV): P13900
- Theiler's murine encephalomyelitis virus (strain BeAn 8386) (TMEV): P08544
- Theiler's murine encephalomyelitis virus (strain DA) (TMEV): P13899
- Theiler's murine encephalomyelitis virus (strain GDVII) (TMEV): P08545
